adenosine kinase (EC 2.7.1.20): catalytic mechanism

Toxoplasma gondii adenosine kinase catalyses the transfer of phosphoryl group from ATP to adenosine to yield AMP and ADP. It belongs to the family of carbohydrate kinases. Like all parasitic protozoans, Toxoplasma gondii cannot synthesise purine bases de novo, so enzymes of the Toxoplasma gondii purine salvage pathway are required for parasite survival. Adenosine Kinase is one of the most important enzymes involved in this pathway. Therefore it represents an attractive target for drugs which attack this highly dangerous parasite.
Reference protein: Adenosine kinase, AK (Q9TVW2) of Toxoplasma gondii
Reaction: ATP(4-) (CHEBI:30616) + adenosine (CHEBI:16335) => hydron (CHEBI:15378) + ADP(3-) (CHEBI:456216) + adenosine 5'-monophosphate(2-) (CHEBI:456215)

Mechanism proposal 1 (rating 3 of 3): Upon adenosine binding, a conserved dipeptide Gly68-Gly69 at the active site triggers a rigid-body rotation of 30 degrees of the lid domain, resulting in occlusion of the adenosine and the gamma-phosphate of ATP from the solvent. The reaction is ordered with adenosine binding first. This binding results in structural changes which are required in order for ATP to bind. The binding of ATP induces the formation of an anion hole, which completes the structural requirements for catalysis [PMID:10801355]. Asn223 and Glu226 are important in magnesium ion and phosphate binding. The reaction proceeds through a single step SN2-like mechanism with nucleophilic attack on the gamma phosphate of ATP by the 3C OH of the ribose sugar, facilitated by deprotonation of the OH by Asp 318. The beta and gamma phosphate groups are in an eclipsed conformation, which results in a sterically and energetically strained state, thus aiding in pentavalent transition state formation [PMID:10801355] which is stabilised by Arg 136 and a Mg(II) ion.
Step 1. Asp318 deprotonates the -CH2-OH group of the adenosine substrate, which initiates a nucleophilic substitution against the gamma-phosphate of ATP. The adenosine 5'-hydroxyl group is positioned optimally for an in-line nucleophilic attack on the ATP gamma-phosphate atom. Asp318 is the likely candidate for proton abstraction of the 5'-hydroxyl group.
Step 2. Water deprotonates Asp318 in an inferred return step.
Chemical components: inferred reaction step, overall product formed, bimolecular nucleophilic substitution, proton transfer, overall reactant used, native state of enzyme regenerated
References: Crystal structures of Toxoplasma gondii adenosine kinase reveal a novel catalytic mechanism and prodrug binding (PMID:10801355); Structure-Activity Studies on Mammalian Adenosine Kinase (PMID:10964675); doi:10.1023/B:JOPC.0000020083.81718.55; Adenosine kinase and ribokinase--the RK family of proteins. (PMID:18560757); doi:10.1021/bi0119161

Catalytic residues:
- Asp318 (Asp318 in PDB 1lij chain A, CATH 3.40.1190.20): hydrogen bond acceptor, hydrogen bond donor, proton acceptor, proton donor
- Arg136 (Arg136 in PDB 1lij chain A, CATH 3.30.1110.10): electrostatic stabiliser, hydrogen bond donor
